MetaCyc pathway: chitin biosynthesis

16 reactions in ModelSEED biochemistry, ordered through shared intermediates.

1. rxn00216 | ATP:D-glucose 6-phosphotransferase | ATP + D-Glucose <=> ADP + H+ + D-glucose-6-phosphate | EC 2.7.1.1, 2.7.1.2; dG'0 -3.3 +/- 0.3 kcal/mol (openTECR)
2. rxn33838 | Glucose 6 Phosphate Isomerase | D-glucose-6-phosphate <=> beta-D-Fructose 6-phosphate | EC 5.3.1.9; dG'0 0.7 +/- 0.3 kcal/mol (openTECR)
3. rxn15064 | L-glutamine:D-fructose-6-phosphate isomerase (deaminating) | L-Glutamine + beta-D-Fructose 6-phosphate <=> L-Glutamate + D-Glucosamine phosphate | EC 2.6.1.16; dG'0 -6.0 +/- 0.7 kcal/mol (eQuilibrator)
4. rxn01483 | acetyl-CoA:D-glucosamine-6-phosphate N-acetyltransferase | Acetyl-CoA + D-Glucosamine phosphate <=> CoA + H+ + N-Acetyl-D-glucosamine 6-phosphate | EC 2.3.1.4
5. rxn01505 | N-Acetyl-D-glucosamine 1-phosphate 1,6-phosphomutase | N-Acetyl-D-glucosamine 6-phosphate <=> N-Acetyl-D-glucosamine1-phosphate | EC 5.4.2.3; dG'0 1.1 +/- 0.0 kcal/mol (openTECR)
6. rxn00293 | UTP:N-acetyl-alpha-D-glucosamine-1-phosphate uridylyltransferase | UTP + H+ + N-Acetyl-D-glucosamine1-phosphate <=> PPi + UDP-N-acetylglucosamine | EC 2.7.7.23; dG'0 0.4 +/- 0.0 kcal/mol (openTECR)
7. rxn28025 | N-acetylglucosamine-1-phosphate uridyltransferase | UTP + H+ + N-Acetyl-alpha-D-glucosamine 1-phosphate <=> PPi + UDP-N-acetylglucosamine | EC 2.7.7.23; dG'0 0.4 +/- 0.0 kcal/mol (openTECR)
8. rxn00704 | alpha-D-Glucose 1-phosphate 1,6-phosphomutase | Glucose-1-phosphate <=> D-glucose-6-phosphate | EC 5.4.2.2, 5.4.2.5; dG'0 -1.7 +/- 0.6 kcal/mol (openTECR)
9. rxn06153 | UDP-N-acetyl-D-glucosamine:chitin 4-beta-N-acetylglucosaminyl-transferase | UDP => UDP-N-acetylglucosamine | EC 2.4.1.16
10. rxn20583 | phosphoglucose mutase | Glucose-1-phosphate <=> alpha-D-Glucose 6-phosphate | EC 5.4.2.2; dG'0 -1.7 +/- 0.6 kcal/mol (openTECR)
11. rxn27381 | alpha,alpha-trehalose glucohydrolase | H2O + TRHL <=> beta-D-Glucose + alpha-D-Glucose | EC 3.2.1.28; dG'0 -2.8 +/- 0.1 kcal/mol (openTECR)
12. rxn01169 | ATP:beta-D-glucose 6-phosphotransferase | ATP + beta-D-Glucose <=> ADP + H+ + beta-D-Glucose 6-phosphate | EC 2.7.1.1, 2.7.1.2; dG'0 -3.3 +/- 0.3 kcal/mol (openTECR)
13. rxn02380 | beta-D-Glucose 6-phosphate ketol-isomerase | beta-D-Glucose 6-phosphate <=> D-fructose-6-phosphate | EC 5.3.1.9; dG'0 0.7 +/- 0.3 kcal/mol (openTECR)
14. rxn46643 | unnamed reaction | CoA + H+ => Acetyl-CoA + D-Glucosamine phosphate | EC 2.3.1.4; dG'0 -274.9 +/- 1.9 kcal/mol (dGPredictor)
15. rxn20522 | glucose-6-phosphate isomerase | beta-D-Glucose 6-phosphate <=> beta-D-Fructose 6-phosphate | EC 5.3.1.9; dG'0 0.7 +/- 0.3 kcal/mol (openTECR)
16. rxn33502 | N-Acetyl-D-glucosamine 1-phosphate 1,6-phosphomutase | N-Acetyl-D-glucosamine 6-phosphate <=> N-Acetyl-alpha-D-glucosamine 1-phosphate | EC 5.4.2.3; dG'0 1.1 +/- 0.0 kcal/mol (openTECR)

Classes: Polysaccharide Biosynthesis; Glycan Biosynthesis; Glycan Pathways; Carbohydrate Biosynthesis

Contains: D-sorbitol biosynthesis I; trehalose degradation II (cytosolic); UDP-N-acetyl-D-glucosamine biosynthesis II